Organism: Escherichia coli K-12 MG1655
Location: Cell inner membrane; Peripheral membrane protein (Potential)
General function: Involved in nucleotide binding
Specific function: Probably part of a binding-protein-dependent transport system ydhWXYZ for an amino acid. Probably responsible for energy coupling to the transport system

Gene Ontology:
Function: adenyl nucleotide binding; adenyl ribonucleotide binding; ATP binding; ATPase activity; binding; catalytic activity; hydrolase activity; hydrolase activity, acting on acid anhydrides; hydrolase activity, acting on acid anhydrides, in phosphorus-containing anhydrides; nucleoside binding; nucleoside-triphosphatase activity; nucleotide binding; purine nucleoside binding; pyrophosphatase activity

References:
PMID 9278503, PMID 16738553

Protein: Uncharacterized amino-acid ABC transporter ATP-binding protein yhdZ (yhdZ, b3271, UniProt P45769)